ACSL4: innate immunity interactions
Curated in InnateDB. Organism: Homo sapiens.

- ACSL4 interacts with ELAVL1 (physical association; ACSL4 rna). anti bait coimmunoprecipitation, epithelial cell, cervical cancer cell line, PMID 19322201
- APP interacts with ACSL4 (physical association). protein array, PMID 21832049